Organism: Salmonella arizonae (strain ATCC BAA-731 / CDC346-86 / RSK2980)

Sub-pathway: 2-hydroxy-3-oxobutyl phosphate from D-ribulose 5-phosphate
Step 1 of 1: 3,4-dihydroxy-2-butanone 4-phosphate synthase, gene ribB (SARI_04433), UniProt A9MPW6, EC 4.1.99.12
  D-ribulose 5-phosphate = (2S)-2-hydroxy-3-oxobutyl phosphate + formate + H(+) [RHEA:18457]
  Cofactors: Mg(2+), Mn(2+)
  Function: Catalyzes the conversion of D-ribulose 5-phosphate to formate and 3,4-dihydroxy-2-butanone 4-phosphate.
  Evidence for the pathway: by sequence model

Pathway: riboflavin biosynthesis (cofactor biosynthesis) in Salmonella arizonae (strain ATCC BAA-731 / CDC346-86 / RSK2980).
